Schematic pathway of heme synthesis and utilization, showing the enzymes mediating formation of delta-aminolevulinic acid, porphobilinogen and the initial porphyrin (uroporphyrinogen), respectively
Role of delta-Aminolevulinic Acid in the Symptoms of Acute Porphyria. D. Montgomery Bissell, et al. Am J Med. ;128(3):313-317. PMC4339446, Figure 1

Schematic pathway of heme synthesis and utilization, showing the enzymes mediating formation of delta-aminolevulinic acid, porphobilinogen and the initial porphyrin (uroporphyrinogen), respectively. Also shown is the regulatory feedback loop involving the end-product of the pathway, heme, and delta-aminolevulinic acid synthase activity. Inhibition of delta-aminolevulinic acid dehydratase by lead (Pb++) is indicated.

Automatic matches of the figure's words to Homo sapiens gene names (unchecked): SMR3B
